N-Acetyl-D-glucosamine + Oxygen <=> N-Acetyl-D-glucosamino-1,5-lactone + Hydrogen peroxide
KEGG reaction R12973

[Equation]
N-Acetyl-D-glucosamine + Oxygen <=> N-Acetyl-D-glucosamino-1,5-lactone + Hydrogen peroxide

[Compounds]
- Oxygen (C00007, O2)
- Hydrogen peroxide (C00027, H2O2)
- N-Acetyl-D-glucosamine (C00140, C8H15NO6)
- N-Acetyl-D-glucosamino-1,5-lactone (C22488, C8H13NO6)

[Substrate-product pairs]
- N-Acetyl-D-glucosamine / N-Acetyl-D-glucosamino-1,5-lactone (RC00066)

[Enzymes]
- N-acylhexosamine oxidase (EC 1.1.3.29)

[Comment]
- the first step of two-step reaction (see R01203, R12973+R12974)
